Organism: Pseudomonas aeruginosa PAO1
Location: Cytoplasmic
General function: nucleoside metabolic process

## Gene Ontology
Process: nucleoside metabolic process

Protein: probable phosphoribosyl transferase (PA0489)